A KEGG ortholog group

Pathways:
* Apoptosis (map04210)

Diseases:
* Autosomal recessive intellectual developmental disorder (H00768)

Functional classification:
* KEGG Orthology (KO) > Brite Hierarchies > Protein families: metabolism > Protein phosphatases and associated proteins
* KEGG Orthology (KO) > Brite Hierarchies > Protein families: metabolism > Peptidases and inhibitors
* Enzymes > 3. Hydrolases > 3.4  Acting on peptide bonds (peptidases) > 3.4.22  Cysteine endopeptidases > 3.4.22.55  caspase-2
* Protein phosphatases and associated proteins > Protein serine/threonine phosphatases > Phosphoprotein phosphatases (PPPs) > Protein phosphatase-1 > PP1-interacting proteins (PIPs)
* Peptidases and inhibitors > Cysteine peptidases > Family C14: caspase family

This ortholog is caspase 2.
KEGG ortholog K02186
Symbol: CASP2
EC: 3.4.22.55

Genes in model organisms:
* Homo sapiens (human): CASP2
* Mus musculus (house mouse): Casp2
* Rattus norvegicus (rat): Casp2
* Danio rerio (zebrafish): casp2

References:
* Imre G et al. Caspase-2 is an initiator caspase responsible for pore-forming toxin-mediated apoptosis. EMBO J 31:2615-28 (2012) doi:10.1038/emboj.2012.93
* Sakamaki K and Satou Y. Caspases: evolutionary aspects of their functions in vertebrates. J Fish Biol 74:727-53 (2009) doi:10.1111/j.1095-8649.2009.02184.x
* Chowdhury I et al. Caspases - an update. Comp Biochem Physiol B Biochem Mol Biol 151:10-27 (2008) doi:10.1016/j.cbpb.2008.05.010
